Fatty Acid Metabolism in Plasmodium falciparum 3D7
Subsystem of iAM_Pf480, a genome-scale metabolic model of Plasmodium falciparum 3D7. It holds 3 reactions and 17 genes.
The model file names no subsystems; reactions are grouped by the subsystem or pathway that their identifiers have in BiGG, VMH, KEGG or MetaCyc, so a group may be only a fragment of its pathway.

reaction | equation | compartment | EC | gene rule | PMID
DESAT18: Stearoyl CoA desaturase  n C180CoA   n C181CoA | H+ + NADPH + O2 + Stearoyl-CoA (n-C18:0CoA) → 2 H2O + NADP+ + Octadecenoyl-CoA (n-C18:1CoA) | cytosol | 1.14.19.1 | SCD [PF3D7_0511200] and PF3D7_1367500 and PF3D7_1232300 | -
HMR_0188: Long-Chain-Fatty-Acid Coenzyme A Ligase | ATP + CoA + Dodecanoate (n-C12:0) → AMP + Dodecanoyl-CoA (n-C12:0CoA) + Diphosphate | cytosol | - | ACS4 [PF3D7_1372400] or ACS5 [PF3D7_0731600] or PF3D7_1477900 or ACS1a [PF3D7_1479000] or ACS9 [PF3D7_0215000] or ACS8 [PF3D7_0215300] or ACS2 [PF3D7_0301000] or ACS6 [PF3D7_0401900] or ACS10 [PF3D7_0525100] or ACS12 [PF3D7_0619500] or ACS11 [PF3D7_1238800] or ACS3 [PF3D7_1253400] or ACS7 [PF3D7_1200700] or PF3D7_0605900 | -
FACOAL141: Fatty acid  CoA ligase  tetradecenoate | ATP + CoA + Tetradecenoate (n-C14:1) → AMP + Diphosphate + Tetradecenoyl-CoA (n-C14:1CoA) | cytosol | 6.2.1.3 | ACS4 [PF3D7_1372400] or ACS5 [PF3D7_0731600] or PF3D7_1477900 or ACS1a [PF3D7_1479000] or ACS9 [PF3D7_0215000] or ACS8 [PF3D7_0215300] or ACS2 [PF3D7_0301000] or ACS6 [PF3D7_0401900] or ACS10 [PF3D7_0525100] or ACS12 [PF3D7_0619500] or ACS11 [PF3D7_1238800] or ACS3 [PF3D7_1253400] or ACS7 [PF3D7_1200700] or PF3D7_0605900 | -

Genes: SCD, PF3D7_1367500, PF3D7_1232300, ACS4, ACS5, PF3D7_1477900, ACS1a, ACS9, ACS8, ACS2, ACS6, ACS10, ACS12, ACS11, ACS3, ACS7, PF3D7_0605900